Organism: Homo sapiens
Category: Protein Pathway / Gene Regulatory; Cellular Response

## Regulation
[Gαq:1-phosphatidylinositol 4,5-bisphosphate phosphodiesterase beta1:Tubby protein homolog:PIP2 [3H]] activates (+) Inositol 1,4,5-trisphosphate
Tubby protein homolog activates (+) Tubby protein homolog
[Gαq:1-phosphatidylinositol 4,5-bisphosphate phosphodiesterase beta1:Tubby protein homolog:PIP2 [3H]] activates (+) Tubby protein homolog
[Muscarinic acetylcholine receptor M1:5-hydroxytryptamine receptor 2C:Gαq:Guanine nucleotide-binding protein G(I)/G(S)/G(T) subunit beta-1:Guanine nucleotide-binding protein G(T) subunit gamma-T1:Tubby protein homolog] activates (+) [Gαq:1-phosphatidylinositol 4,5-bisphosphate phosphodiesterase beta1:Tubby protein homolog:PIP2 [3H]]

## Proteins
Guanine nucleotide-binding protein G(T) subunit gamma-T1 (GNGT1, P63211); Gβ (GNB1, P62873); Tubby protein homolog (TUB, P50607); Muscarinic acetylcholine receptor M1 (CHRM1, P11229); 5-hydroxytryptamine receptor 2C (HTR2C, P28335); Guanine nucleotide-binding protein G(q) subunit alpha (GNAQ, P50148); 1-phosphatidylinositol 4,5-bisphosphate phosphodiesterase beta-1 (PLCB1, Q9NQ66)

## Metabolites
Inositol 1,4,5-trisphosphate; PIP2 [3H]

## Summary
Tubby protein is a part of a family of proteins called Tubby Like Proteins (TULP) characterized by 260 amino acids that form a helix-filled barrel structure at the carboxylic acid terminal (Tubby domain). Using its Tubby domain to bind phosphatidylinositol 4,5-bisphosphate (PIP2), Tubby proteins are able to localize on the plasma membrane. Through the receptor mediated activation of G-proteins, the enzyme phospholipase C–beta (PLC-beta) hydrolyses PIP2 releasing tubby from the plasma membrane. This triggers protein translocation of tubby to the nucleus allowing tubby to act as a transcription regulator.

## References
PMID 11375483, PMID 10591637, PMID 11000483, PMID 9096357, PMID 11801719, PMID 3697105, PMID 2336407, PMID 3443095, PMID 7557992, PMID 1722404, PMID 7895773, PMID 19078957, PMID 22307269, PMID 8825633, PMID 27108799, PMID 3095147

Pathway: G-Protein Signaling Through Tubby Proteins (SMP0089843, PW090863)